MNXR206579: reaction in the MetaNetX namespace

Reaction: L-dehydroascorbic acid (MNXM1108062) + 10-hydroxy-D4-neuroprostane (MNXM727334) + H2O (WATER) = 10-hydroperoxy-H4-neuroprostane (MNXM1560447) + H(+) (MNXM1) + L-ascorbate (MNXM727871)
Mass and charge balanced.

The same reaction in each source database:
- VMH RE2871C: h + L-ascorbate + 10-hydroperoxy-H4-neuroprostane => Water + dehydroascorbide(1-) + 10-hydroxy-D4-neuroprostane
